Organism: Rhizobiales
Source: RegPrecise 3
Regulator type: Transcription factor
Regulation mode: repressor
Genomes: Bradyrhizobium japonicum USDA 110 (2 genes); Rhodopseudomonas palustris CGA009 (2 genes); Bradyrhizobium sp. BTAi1 (2 genes)
Most common sites: CTTCAAACGATAGTTTCATA, TTTCATACAACTGTTTGAAT, ATTCAAACAGTTGTATGAAA, TATGAAACTATCGTTTGAAG, TGTGAAACGATAGTTTCATA, TTTCATACAGCTGTTTGAAT

Regulated gene orthologs, most conserved first:
- psrA (Transcriptional regulator for fatty acid degradation PsrA, TetR family): 3 of 3 genomes (blr5456, RPA3290, BBta_5106)
- acdH (Acyl-CoA dehydrogenase (EC 1.3.99.3)): 3 of 3 genomes (bll5455, RPA3289, BBta_5105)

Regulog: PsrA - Rhizobiales
Biological process: Fatty acid degradation
Effector: Oleate
Regulator family: TetR
